Transforming growth factor beta

Organism: Homo sapiens

Subunits:
Transforming growth factor beta-1 (TGFB1, UniProt P01137). Multifunctional protein that controls proliferation, differentiation and other functions in many cell types. Many cells synthesize TGFB1 and have specific receptors for it. It positively and negatively regulates many other growth factors. It plays an important role in bone remodeling as it is a potent stimulator of osteoblastic bone formation, causing chemotaxis, proliferation and differentiation in committed osteoblasts. Can promote either T-helper 17 cells (Th17) or regulatory T-cells (Treg) lineage differentiation in a concentration-dependent manner. At high concentrations, leads to FOXP3-mediated suppression of RORC and down-regulation of IL-17 expression, favoring Treg cell development. At low concentrations in concert with IL-6 and IL-21, leads to expression of the IL-17 and IL-23 receptors, favoring differentiation to Th17 cells.
Transforming growth factor beta-2 (TGFB2, UniProt P61812). TGF-beta 2 has suppressive effects on interleukin-2 dependent T-cell growth.
Transforming growth factor beta-3 (TGFB3, UniProt P10600). Involved in embryogenesis and cell differentiation.

Reactions it takes part in:
Renin Receptor => Transforming growth factor beta; catalysed by Mitogen-activated protein kinase 3, Mitogen-activated protein kinase 1

Regulation:
Transforming growth factor beta activates (+) TGF-beta receptor type-1